Reaction: (9Z)-octadecenoyl-CoA + Cholesterol = CoA + cholesteryl (9Z-octadecenoate)
Mass and charge balanced.
Compounds:
- (9Z)-octadecenoyl-CoA (MNXM1364155; chebi:57387), C39H64N7O17P3S, charge -4, SMILES CCCCCCCC/C=C\CCCCCCCC(=O)SCCNC(=O)CCNC(=O)[C@H](O)C(C)(C)COP(=O)([O-])OP(=O)([O-])OC[C@H]1O[C@@H](N2C=NC3=C2N=CN=C3N)[C@H](O)[C@@H]1OP(=O)([O-])[O-]
- Cholesterol (MNXM726123; sabiorkM:1964), C27H46O, charge 0, SMILES CC(C)CCC[C@@H](C)[C@H]1CC[C@H]2[C@@H]3CC=C4C[C@@H](O)CC[C@]4(C)[C@H]3CC[C@]12C
- CoA (MNXM727276; chebi:57287), C21H32N7O16P3S, charge -4, SMILES CC(C)(COP(=O)([O-])OP(=O)([O-])OC[C@H]1O[C@@H](N2C=NC3=C2N=CN=C3N)[C@H](O)[C@@H]1OP(=O)([O-])[O-])[C@@H](O)C(=O)NCCC(=O)NCCS
- cholesteryl (9Z-octadecenoate) (MNXM730830; chebi:46898), C45H78O2, charge 0, SMILES CCCCCCCC/C=C\CCCCCCCC(=O)O[C@H]1CC[C@@]2(C)C(=CC[C@H]3[C@@H]4CC[C@H]([C@H](C)CCCC(C)C)[C@@]4(C)CC[C@@H]32)C1

The same reaction in each source database:
- SABIO-RK: Cholesterol + Oleoyl-CoA = Coenzyme A + Cholesteryl oleate

Names: sterol O-acyltransferase
EC numbers: 2.3.1.26 (sterol O-acyltransferase)
Source identifiers: SABIO-RK 14935
MetaNetX MNXR172740
